Convergent metabolic regulatory circuitry in PAAD
A pan-cancer atlas of metabolic regulatory circuitries integrating multi-omic, immune, and clinical dimensions. Higor Almeida Cordeiro Nogueira, et al. Front Mol Biosci. 2026 May 26;13(NA). PMC13261907, F5

Convergent metabolic regulatory circuitry in PAAD. In PAAD, a multi-element transcriptomic signature PAAD-8181.4.5.0.0.5.2.N.3.8.0.3.3—composed of ALDH7A1 transcripts ENST00000503281 and ENST00000553117 and annotated to the fatty-acid degradation pathway—forms a convergent circuitry with the paired regulatory signature PAAD-59.4.5.0.1.4.2.N.1.11.11.1.3, comprising hsa-let-7b-5p and hsa-miR-193b-3p. Both signatures showed negative associations with MSI (ρ = −0.46 and −0.38) and displayed coherent high-risk prognostic profiles across OS, DSS, and DFI survival metrics. Immunologically, each signature corresponded to a pro-tumoral, cold microenvironment, indicating reduced immune infiltration. This alignment across molecular, phenotypic, survival, and immune dimensions exemplifies a convergent metabolic regulatory circuitry in which metabolic and regulatory signatures act in the same biological direction within the tumor context
